The relationship among retrotransposition activation-associated hallmarks of aging
Retrotransposon: an insight into neurological disorders from perspectives of neurodevelopment and aging. Wenchuan Zhang, et al. Transl Neurodegener. 2025;14(NA). PMC11934714, F3

a The relationship among retrotransposition activation-associated hallmarks of aging. In the nervous system, some of the hallmarks of aging are associated with the activation of the retrotransposons. Genomic instability and epigenetic alterations are mutually reinforcing, and loss of proteostasis and disabled macroautophagy can also contribute to epigenetic alterations [104]. Epigenetic alterations cause the activation of retrotransposons, leading to cellular senescence and stem cell exhaustion, resulting in increased apoptosis and reduced cellular replenishment, ultimately leading to aging [104]. Additionally, any of the above hallmarks can cause chronic inflammation, which also contributes to aging [104]. b The link between retrotransposon activation and neural senescence. Neural senescence leads to the disorganization of heterochromatin and subsequent activation of retrotransposons (L1, HERV) [106, 108, 113, 114]. The activated L1 or HERV forms single- or double-stranded DNA by reverse transcription, which triggers an innate immune response through the cGAS-STING signaling pathway, leading to neuroinflammation and senescence [106, 114]. A senescent neuron can affect adjacent neurons through the senescence-associated secretory phenotype (SASP), leading to further neuronal senescence. Impaired DNA repair in senescent neurons increases DNA damage, leading to SIRT6 displacing heterochromatin to bind at damage sites, exacerbating L1 derepression [88, 105, 107]. Activated L1 integrates into the genome, increasing DNA damage and activating immune pathways. In MERV, senescence is marked by the loss of lamin B1/2, causing chromatin instability and MERV activation, further releasing double-stranded DNA, which triggers the cGAS-STING pathway and ultimately aggravate cellular senescence [106]

Text mining of the figure suggests these Homo sapiens genes: ERVW-4, MRE11, NBN, RAD50, WDCP, B3GNT2, BCR, IGKV3D-20, ATM, COA8, FOXD3
